METAP1: pathway-derived functional interactions
Reactome functional interaction network. Organism: Homo sapiens.

- METAP1 acts on [catalysis] GNAT1.
- METAP1 is acted on by [expression control] RAD21.